EC 6.3.2.45: UDP-N-acetylmuramate-L-alanyl-gamma-D-glutamyl-meso-2,6-diaminoheptanedioate ligase (BRENDA)
Reaction: ATP + UDP-N-acetyl-alpha-D-muramate + L-alanyl-gamma-D-glutamyl-meso-2,6-diaminoheptanedioate = ADP + phosphate + UDP-N-acetylmuramoyl-L-alanyl-gamma-D-glutamyl-meso-2,6-diaminoheptanedioate
Class: Ligases > Forming carbon-nitrogen bonds > Acid—amino-acid ligases (peptide synthases)
Synonyms: Mpl, murein peptide ligase, UDP-MurNAc:L-Ala-gamma-D-Glu-meso-A2pm ligase, UDP-N-acetylmuramate:L-alanyl-gamma-D-glutamyl-meso-2,6-diaminoheptanedioate ligase, UDP-N-alpha-D-acetylmuramate:L-alanyl-gamma-D-glutamyl-meso-2,6-diaminoheptanedioate (ADP-forming), yjfG
MetaCyc pathways: peptidoglycan recycling I; peptidoglycan recycling II

Protein in Escherichia coli: mpl (P37773) [Mengin-Lecreulx 1996]; studied in [Herve 2007, Denoel 2014]
Natural substrates and products in Escherichia coli: ATP + UDP-N-alpha-D-acetylmuramate + L-alanyl-gamma-D-glutamyl-meso-2,6-diaminoheptanedioate -> ADP + phosphate + UDP-N-acetylmuramoyl-L-alanyl-D-gamma-glutamyl-meso-2,6-diaminoheptanedioate (the recycling enzyme allows reincorporation into peptidoglycan (murein) of the tripeptide L-alanyl-gamma-D-glutamyl-meso-2,6-diaminoheptanedioate released during the maturation and constant remodeling of this bacterial cell wall polymer that occur during cell growth and division. The enzyme adds this peptide to UDP-N-acetylmuramate, thereby providing an economical additional source of UDP-MurNAc-tripeptide available for de novo peptidoglycan biosynthesis) [Herve 2007]
Substrates and products in Escherichia coli: ATP + UDP-N-alpha-D-acetylmuramate + L-Ala-D-Glu -> ADP + phosphate + UDP-N-acetylmuramoyl-L-Ala-D-Glu [Herve 2007]; ATP + UDP-N-alpha-D-acetylmuramate + L-Ala-gamma-D-Glu-L-Lys -> ADP + phosphate + UDP-N-acetylmuramoyl-L-Ala-gamma-D-Glu-L-Lys [Herve 2007]; ATP + UDP-N-alpha-D-acetylmuramate + L-Ala-gamma-D-Glu-L-Lys-D-Ala -> ADP + phosphate + UDP-N-acetylmuramoyl-L-Ala-gamma-D-Glu-L-Lys-D-Ala [Herve 2007]; ATP + UDP-N-alpha-D-acetylmuramate + L-alanyl-gamma-D-glutamyl-meso-2,6-diaminoheptanedioate -> ADP + phosphate + UDP-N-acetylmuramoyl-L-alanyl-D-gamma-glutamyl-meso-2,6-diaminoheptanedioate [Herve 2007]; ATP + UDP-N-alpha-D-acetylmuramate + L-alanyl-gamma-D-glutamyl-meso-2,6-diaminoheptanedioyl-D-alanine -> ADP + phosphate + UDP-N-acetylmuramoyl-L-alanyl-D-gamma-glutamyl-meso-2,6-diaminoheptanedioyl-D-alanine [Herve 2007]; ATP + UDP-N-alpha-D-acetylmuramate + L-alanyl-gamma-D-glutamyl-meso-2,6-diaminoheptanedioyl-D-alanyl-D-alanine -> ADP + phosphate + UDP-N-acetylmuramoyl-L-alanyl-D-gamma-glutamyl-meso-2,6-diaminoheptanedioyl-D-alanyl-D-alanine [Herve 2007]; ATP + UDP-N-alpha-D-acetylmuramate + (S)-Ala-gamma-(R)-Glu-(R,R)-alpha-benzyl-lanthionine -> ADP + phosphate + UDP-N-acetylmuramoyl-(S)-Ala-gamma-(R)-Glu-(R,R)-alpha-benzyl-lanthionine [Denoel 2014]; ATP + UDP-N-alpha-D-acetylmuramate + (S)-Ala-gamma-(R)-Glu-(R,S)-alpha-benzyl-lanthionine -> ADP + phosphate + UDP-N-acetylmuramoyl-(S)-Ala-gamma-(R)-Glu-(R,S)-alpha-benzyl-lanthionine [Denoel 2014]; ATP + UDP-N-alpha-D-acetylmuramate + (S)-Ala-gamma-(R)-Glu-p-amino-(S)-phenylalanine -> ADP + phosphate + UDP-N-acetylmuramoyl-(S)-Ala-gamma-(R)-Glu-p-amino-(S)-phenylalanine [Denoel 2014]; ATP + UDP-N-alpha-D-acetylmuramate + (S)-Ala-gamma-(R)-Glu-p-nitro-(S)-phenylalanine -> ADP + phosphate + UDP-N-acetylmuramoyl-(S)-Ala-gamma-(R)-Glu-p-nitro-(S)-phenylalanine [Denoel 2014]
Metals and ions in Escherichia coli: Mg2+ (absolute requirement for a divalent cation. The optimal concentration for Mg2+ is 15 mM) [Herve 2007]
KM in Escherichia coli: 0.051 mM for L-alanyl-gamma-D-glutamyl-meso-2,6-diaminoheptanedioyl-D-alanyl-D-alanine (pH 8.4, 37°C) [Herve 2007]; 0.1 mM for L-alanyl-gamma-D-glutamyl-meso-2,6-diaminoheptanedioate (pH 8.4, 37°C) [Herve 2007]; 0.1 mM for L-alanyl-gamma-D-glutamyl-meso-2,6-diaminoheptanedioyl-D-alanine (pH 8.4, 37°C) [Herve 2007]; 0.19 mM for ATP (pH 8.4, 37°C) [Herve 2007]; 0.25 mM for UDP-N-alpha-D-acetylmuramate (pH 8.4, 37°C) [Herve 2007]; 3.9 mM for L-Ala-gamma-D-Glu-L-Lys-D-Ala (pH 8.4, 37°C) [Herve 2007]; 4.1 mM for L-Ala-gamma-D-Glu-L-Lys (pH 8.4, 37°C) [Herve 2007]; 19 mM for L-Ala-D-Glu (pH 8.4, 37°C) [Herve 2007]
kcat in Escherichia coli: 0.01-1 s-1 for L-Ala-D-Glu (pH 8.4, 37°C) [Herve 2007]; 0.27 s-1 for L-Ala-gamma-D-Glu-L-Lys (pH 8.4, 37°C) [Herve 2007]; 0.32 s-1 for L-Ala-gamma-D-Glu-L-Lys-D-Ala (pH 8.4, 37°C) [Herve 2007]; 2.83 s-1 for L-alanyl-gamma-D-glutamyl-meso-2,6-diaminoheptanedioyl-D-alanyl-D-alanine (pH 8.4, 37°C) [Herve 2007]; 3.17 s-1 for L-alanyl-gamma-D-glutamyl-meso-2,6-diaminoheptanedioyl-D-alanine (pH 8.4, 37°C) [Herve 2007]; 4.83 s-1 for ATP (pH 8.4, 37°C) [Herve 2007]; 4.83 s-1 for UDP-N-alpha-D-acetylmuramate (pH 8.4, 37°C) [Herve 2007]; 4.83 s-1 for L-alanyl-gamma-D-glutamyl-meso-2,6-diaminoheptanedioate (pH 8.4, 37°C) [Herve 2007]
kcat/KM in Escherichia coli: 0.00058 mM-1 s-1 for L-Ala-D-Glu (pH 8.4, 37°C) [Herve 2007]; 0.065 mM-1 s-1 for L-Ala-gamma-D-Glu-L-Lys (pH 8.4, 37°C) [Herve 2007]; 0.082 mM-1 s-1 for L-Ala-gamma-D-Glu-L-Lys-D-Ala (pH 8.4, 37°C) [Herve 2007]; 20 mM-1 s-1 for UDP-N-alpha-D-acetylmuramate (pH 8.4, 37°C) [Herve 2007]; 25 mM-1 s-1 for ATP (pH 8.4, 37°C) [Herve 2007]; 32 mM-1 s-1 for L-alanyl-gamma-D-glutamyl-meso-2,6-diaminoheptanedioyl-D-alanine (pH 8.4, 37°C) [Herve 2007]; 48 mM-1 s-1 for L-alanyl-gamma-D-glutamyl-meso-2,6-diaminoheptanedioate (pH 8.4, 37°C) [Herve 2007]; 55 mM-1 s-1 for L-alanyl-gamma-D-glutamyl-meso-2,6-diaminoheptanedioyl-D-alanyl-D-alanine (pH 8.4, 37°C) [Herve 2007]
Specific activity in Escherichia coli: 5.6 µmol/min/mg (pH 8.4, 37°C) [Herve 2007]
Function in Escherichia coli: malfunction (a null mutant totally lacking activity is viable, showing that the enzyme is not essential for growth) [Mengin-Lecreulx 1996]; physiological function (the recycling enzyme allows reincorporation into peptidoglycan (murein) of the tripeptide L-alanyl-gamma-D-glutamyl-meso-2,6-diaminoheptanedioate released during the maturation and constant remodeling of this bacterial cell wall polymer that occur during cell growth and division. The enzyme adds this peptide to UDP-N-acetylmuramic acid, thereby providing an economical additional source of UDP-MurNAc-tripeptide available for de novo peptidoglycan biosynthesis) [Herve 2007]
Subunits in Escherichia coli: x * 50000, SDS-PAGE [Herve 2007]; x * 50940, calculated from sequence [Herve 2007]; x * 50961, MALDI-TOF mass spectrometry [Herve 2007]
Molecular weight in Escherichia coli: 50000 Da (x * 50000, SDS-PAGE) [Herve 2007]; 50940 Da (x * 50940, calculated from sequence) [Herve 2007]; 50961 Da (x * 50961, MALDI-TOF mass spectrometry) [Herve 2007]
pH optimum in Escherichia coli: 8.6 (assay at) [Mengin-Lecreulx 1996]; 8.4 [Herve 2007]
pH range in Escherichia coli: 7.6-9.2 (pH 7.6: about 75% of maximal activity, pH 9.2: about 75% of maximal activity) [Herve 2007]
Temperature optimum in Escherichia coli: 37 °C (assay at) [Mengin-Lecreulx 1996, Herve 2007]
Cloning in Escherichia coli: expressed under control of the trc promoter [Mengin-Lecreulx 1996]; overproduction as a His6-tagged protein [Herve 2007]
Names used in Escherichia coli: UDP-MurNAc:L-Ala-gamma-D-Glu-meso-A2pm ligase [Mengin-Lecreulx 1996]; yjfG [Mengin-Lecreulx 1996]; Mpl [Herve 2007]; murein peptide ligase [Herve 2007]; UDP-N-acetylmuramate:L-alanyl-gamma-D-glutamyl-meso-2,6-diaminoheptanedioate ligase [Herve 2007]; UDP-N-alpha-D-acetylmuramate:L-alanyl-gamma-D-glutamyl-meso-2,6-diaminoheptanedioate (ADP-forming) [Herve 2007]

References:
[Mengin-Lecreulx 1996] Mengin-Lecreulx, D.; van Heijenoort, J.; Park, J.T. Identification of the mpl gene encoding UDP-N-acetylmuramate:L-alanyl-gamma-glutamyl-meso-diaminopimelate ligase in Escherichia coli and its role in recycling of cell wall peptidoglycan (1996), J. Bacteriol., 178, 5347-5352.
[Herve 2007] Herve, M.; Boniface, A.; Gobec, S.; Bianot, D.; Mengin-Lecreulx, D. Biochemical characterization and physiological properties of Escherichia coli UDP-N-acetylmuramate:L-alanyl-gamma-D-glutamyl-meso-diaminopimelate ligase (2007), J. Bacteriol., 189, 3987-3995.
[Denoel 2014] Denoel, T.; Zervosen, A.; Lemaire, C.; Joris, B.; Herve, M.; Blanot, D.; Zaragoza, G.; Luxen, A. Enantioselective synthesis of alpha-benzylated lanthionines and related tripeptides for biological incorporation into E. coli peptidoglycan (2014), Org. Biomol. Chem., 12, 9853-9863 .